Organism: Trichlorobacter lovleyi (strain ATCC BAA-1151 / DSM 17278 / SZ) (Geobacter lovleyi)

Member: Glucose-1-phosphate adenylyltransferase, gene glgC (Glov_1543), UniProt B3E8Z1, EC 2.7.7.27
  alpha-D-glucose 1-phosphate + ATP + H(+) = ADP-alpha-D-glucose + diphosphate [RHEA:12120]
  Evidence for the pathway: by sequence model

Pathway: glycogen biosynthesis (glycan biosynthesis) in Trichlorobacter lovleyi (strain ATCC BAA-1151 / DSM 17278 / SZ) (Geobacter lovleyi).
